Subunit: GUCY1A2
Organism: Homo sapiens

Complexes listed under this subunit:
- GUCY1A2-B2: GUCY1B2, GUCY1A2 [SIGNOR]